amphichopyrone B biosynthetic gene cluster (FunBGCs FBGC00553)

Organism: Beauveria felina SYSU-MS7908
Core enzymes: HR-PKS

Genes, in cluster order
- ampB (URT29632.1; 2651 aa, -): polyketide synthase AmpB
- ampC (URT29633.1; 455 aa, +): methyltransferase AmpC

References: PMID 35621945, doi:10.3390/md20050294